rapF to phrF operon
Bacillus subtilis 168, SubtiWiki

Genes in order:
1. rapF (BSU_37460): response regulator aspartate phosphatase
2. phrF (BSU_37470): phosphatase (RapF) regulator

Repressed by: ccpA
Activated by: comA
Sigma factor: sigH
